Pathway figure: Schematic diagram illustrates the underlying mechanism of UA-induced autophagy through enhanced ROS production via the mTOR/Akt signaling pathway
Paper: Reactive Oxygen Species-Mediated Autophagy by Ursolic Acid Inhibits Growth and Metastasis of Esophageal Cancer Cells. Na-Ri Lee, et al. Int J Mol Sci. 2020 Dec;21(24):9409. PMC7764507, Figure 6
Automatic matches of the figure's words to Homo sapiens gene names (unchecked): MTOR, AKT2, AKT3, AKT1, DSP, MAP1LC3A
